Lipid IV(A) biosynthesis in Escherichia coli O127:H6 (strain E2348/69 / EPEC)

Class: Glycolipid biosynthesis

Sub-pathway: lipid IV(A) from (3R)-3-hydroxytetradecanoyl-[acyl-carrier-protein] and UDP-N-acetyl-alpha-D-glucosamine
Step 1 of 6: Acyl-[acyl-carrier-protein]--UDP-N-acetylglucosamine O-acyltransferase, gene lpxA (E2348C_0186), UniProt B7UJ82, EC 2.3.1.129
  a (3R)-hydroxyacyl-[ACP] + UDP-N-acetyl-alpha-D-glucosamine = a UDP-3-O-[(3R)-3-hydroxyacyl]-N-acetyl-alpha-D-glucosamine + holo-[ACP] [RHEA:67812]
  Location: Cytoplasm
  Function: Involved in the biosynthesis of lipid A, a phosphorylated glycolipid that anchors the lipopolysaccharide to the outer membrane of the cell.
  Evidence for the pathway: by sequence model
Step 2 of 6: UDP-3-O-acyl-N-acetylglucosamine deacetylase, gene lpxC (E2348C_0101), UniProt B7UIE6, EC 3.5.1.108
  a UDP-3-O-[(3R)-3-hydroxyacyl]-N-acetyl-alpha-D-glucosamine + H2O = a UDP-3-O-[(3R)-3-hydroxyacyl]-alpha-D-glucosamine + acetate [RHEA:67816]
  Cofactors: Zn(2+)
  Function: Catalyzes the hydrolysis of UDP-3-O-myristoyl-N-acetylglucosamine to form UDP-3-O-myristoylglucosamine and acetate, the committed step in lipid A biosynthesis.
  Evidence for the pathway: by sequence model
Step 4 of 6: UDP-2,3-diacylglucosamine hydrolase, gene lpxH (E2348C_0457), UniProt B7UKK1, EC 3.6.1.54
  UDP-2-N,3-O-bis[(3R)-3-hydroxytetradecanoyl]-alpha-D-glucosamine + H2O = 2-N,3-O-bis[(3R)-3-hydroxytetradecanoyl]-alpha-D-glucosaminyl 1-phosphate + UMP + 2 H(+) [RHEA:25213]
  Cofactors: Mn(2+)
  Location: Cell inner membrane; Peripheral membrane protein; Cytoplasmic side
  Function: Hydrolyzes the pyrophosphate bond of UDP-2,3-diacylglucosamine to yield 2,3-diacylglucosamine 1-phosphate (lipid X) and UMP by catalyzing the attack of water at the alpha-P atom. Involved in the biosynthesis of lipid A, a phosphorylated glycolipid that anchors the lipopolysaccharide to the outer membrane of the cell.
  Evidence for the pathway: by sequence model
Step 5 of 6: Lipid-A-disaccharide synthase, gene lpxB (E2348C_0187), UniProt B7UJ83, EC 2.4.1.182
  2-N,3-O-bis[(3R)-3-hydroxytetradecanoyl]-alpha-D-glucosaminyl 1-phosphate + UDP-2-N,3-O-bis[(3R)-3-hydroxytetradecanoyl]-alpha-D-glucosamine = lipid A disaccharide (E. coli) + UDP + H(+) [RHEA:22668]
  a lipid X + a UDP-2-N,3-O-bis[(3R)-3-hydroxyacyl]-alpha-D-glucosamine = a lipid A disaccharide + UDP + H(+) [RHEA:67828]
  Function: Condensation of UDP-2,3-diacylglucosamine and 2,3-diacylglucosamine-1-phosphate to form lipid A disaccharide, a precursor of lipid A, a phosphorylated glycolipid that anchors the lipopolysaccharide to the outer membrane of the cell.
  Evidence for the pathway: by sequence model
Step 6 of 6: Tetraacyldisaccharide 4'-kinase, gene lpxK (E2348C_0908), UniProt B7UN01, EC 2.7.1.130
  a lipid A disaccharide + ATP = a lipid IVA + ADP + H(+) [RHEA:67840]
  Evidence for the pathway: by sequence model
